Reaction: H+ + NADPH + O2 + Losartan <-> H2O + NADP+ + Losartan carboxylic acid (SABIO-RK)

Homo sapiens: unspecific monooxygenase (EC 1.14.14.1), CYP2C9 (P11712). Source: Identification and Functional Assessment of a New CYP2C9 Allelic Variant CYP2C9*59 (PMID 25994031).
  - Losartan + NADPH + O2 + H+ => H2O + Losartan carboxylic acid + NADP+; tissue blood; cofactor Heme; rate law Michaelis-Menten; recombinant; pH 7.5, 37 °C; concentration(Losartan) 0.0005 to 0.025 M, concentration(unknown compound) 4e-08 to 2e-07 M, Km(Losartan) 1.58e-06 ± 3.5e-07 M, Vmax/Km(Losartan) 2.248e+06 ± 2.878e+05 M^-1 s^-1, Vmax 3.505 ± 0.3253 mol s^-1 mol^-1
  - NADPH + Losartan + O2 + H+ => Losartan carboxylic acid + NADP+ + H2O; tissue blood; cofactor Heme; rate law Michaelis-Menten; recombinant; pH 7.5, 37 °C; concentration(Losartan) 0.0005 to 0.025 M, concentration(unknown compound) 4e-08 to 2e-07 M, Vmax/Km(Losartan) 8.755e+05 ± 1.265e+05 M^-1 s^-1, Km(Losartan) 1.76e-06 ± 1.3e-07 M, Vmax 1.548 ± 0.3305 mol s^-1 mol^-1
  - Losartan + NADPH + H+ + O2 => Losartan carboxylic acid + H2O + NADP+; tissue blood; cofactor Heme; rate law Michaelis-Menten; recombinant; pH 7.5, 37 °C; Vmax/Km(Losartan) 3.657e+05 ± 2.85e+04 M^-1 s^-1, Vmax 0.3415 ± 0.02383 mol s^-1 mol^-1, concentration(Losartan) 0.0005 to 0.025 M, Km(Losartan) 9.3e-07 ± 1e-08 M, concentration(unknown compound) 4e-08 to 2e-07 M